# Gabapentin enacarbil (JAN/USAN/INN)
KEGG drug D09539
Also called: Horizant (TN)

## Properties
  Formula: C16H27NO6
  Exact mass: 329.1838
  Mol weight: 329.39

## Efficacy
  Anticonvulsant

## Diseases
  Restless legs syndrome
  Postherpetic neuralgia

## Targets
  CACNA2D
  SLC6A1 (GAT1)

## Pathways of the targets
  MAPK signaling pathway (hsa04010)
  GABAergic synapse (hsa04727)

## Class
  Neuropsychiatric agent
  DG03199  Antiepileptic agent
  DG02037  GABA mimetic antiepileptic
  DG01574  Calcium channel alpha-2 delta blocker

## Classification
  Anatomical Therapeutic Chemical (ATC) classification > N NERVOUS SYSTEM > N02 ANALGESICS > N02B OTHER ANALGESICS AND ANTIPYRETICS > N02BF Gabapentinoids > N02BF01 Gabapentin
  USP drug classification > Central Nervous System Agents > Central Nervous System Agents, Other > Gabapentin
  Therapeutic category of drugs in Japan > 1  Agents affecting nervous system and sensory organs > 11  Agents affecting central nervous system > 119  Miscellaneous > 1190  Miscellaneous
  Drug groups > Neuropsychiatric agent > DG03199  Antiepileptic agent > DG02037  GABA mimetic antiepileptic > DG01574  Calcium channel alpha-2 delta blocker > DG01245  Gabapentin
  Target-based classification of drugs > Ion channels > Voltage-gated ion channels > Calcium channels > CACNA2D
  Target-based classification of drugs > Transporters > Solute carrier family > SLC6 > SLC6A1 (GAT1)
  New drug approvals in the USA [br08319.html] > New molecular entities and new therapeutic biological products
  New drug approvals in Japan [br08318.html] > Drugs with new active ingredients
  New drug approvals in the USA, Europe and Japan [br08328.html] > Approval dates by FDA, EMA and PMDA
  Prodrugs [br08324.html]

## Comment
  Active form of prodrug: Gabapentin
  Therapeutic category: 1190
  ATC code: N02BF01
  Chemical structure group: DG01245
  Product (DG01245): D00332<JP/US> D09539<JP/US>

## Cross-references
  PubChem: 96026219
  LigandBox: D09539
